Regulator: BAZ1B
Type: protein
Organism: Homo sapiens
Identifier: Q9UIG0
Protein name: Tyrosine-protein kinase BAZ1B

Targets:
BAZ1B down-regulates MDC1 (indirect). PMID 20965415
BAZ1B is a component of B-WICH complex (complex). PMID 21559432
BAZ1B is a component of WICH (complex). PMID 16603771
BAZ1B up-regulates H2AX by phosphorylation at Tyr143. PMID 19092802